Targeting to attenuate the programmed cell death is illustrated and summarized
Targeting Insulin Resistance, Reactive Oxygen Species, Inflammation, Programmed Cell Death, ER Stress, and Mitochondrial Dysfunction for the Therapeutic Prevention of Free Fatty Acid-Induced Vascular Endothelial Lipotoxicity. Chong-Sun Khoi, et al. Antioxidants (Basel). 2024 Dec;13(12). PMC11673094, F2

Targeting to attenuate the programmed cell death is illustrated and summarized. Salvianolic acid B (SAB) upregulates the expression of Sirt-1 to reduce apoptosis through the BCL-2 pathway. Honokiol suppressed PTX3 expression through the NF-kB pathway to attenuate apoptosis. Dihydromyricetin (DHM) enhances the Nrf-2 signaling pathway to reduce ROS production, subsequently inhibiting NLRP3-related pyroptosis. Clopidogrel inhibited long non-coding RNA HIF1A-AS1 to reduce apoptosis by BCL-2/caspase-9/caspase-3 pathway. Isopropyl 3-(3,4-dihydroxyphenyl)-2-hydroxypropionate (IDHP) reduced ROS to decrease intracellular ferrous ion levels, which are involved in ferroptosis; meanwhile, IDHP promoted xCT/SLC7A11 expression to suppress ferroptosis of endothelial cells

Candidate Homo sapiens genes, from OCR of the figure and alias matching: SIRT1, NLRP3, HIF1A-AS1, PTX3
